Caption: A hypothetical model of p53 transcriptional activity control by TAZ. When the Hippo pathway is activated, TAZ is phosphorylated by its upstream kinases, MST1/2 and LATS1/2. As a result, TAZ is either degraded by the ubiquitin-proteasome system or bound to 14-3-3 and sequestered in the cytoplasm (left). However, mutations in or the altered expression of MST1/2 and LATS1/2 lead to increased TAZ nuclear localization and activation in cancer cells. Nuclear TAZ suppresses binding between p53 and p300, thereby inhibiting the p300-mediated acetylation of p53. Consequently, TAZ negatively regulates p53 functions by inhibiting p53 transcriptional activity and positively enhances cell proliferation (right).
Paper: Transcriptional Coactivator TAZ Negatively Regulates Tumor Suppressor p53 Activity and Cellular Senescence. Chiharu Miyajima, et al. Cells. 2020 Jan;9(1):171. PMC7016652, F6
Pathway figure: Hypothetical model of p53 transcriptional activity control by TAZ
